Organism: Streptococcus pneumoniae (strain 70585)

Sub-pathway: malonyl-CoA from acetyl-CoA
Step 1 of 1: Acetyl-coenzyme A carboxylase carboxyl transferase subunit alpha, gene accA (SP70585_0498), UniProt C1C5G4, EC 2.1.3.15
  N(6)-carboxybiotinyl-L-lysyl-[protein] + acetyl-CoA = N(6)-biotinyl-L-lysyl-[protein] + malonyl-CoA [RHEA:54728]
  Location: Cytoplasm
  Evidence for the pathway: by sequence model

Pathway: malonyl-CoA biosynthesis (lipid metabolism) in Streptococcus pneumoniae (strain 70585).
